Other reactions (part 6 of 36)

ModelSEED model template for mycobacteria. Each reaction is followed by the functional roles that bring it into a model.

D-mannitol, 1-(dihydrogenphosphate) + NAD-P-OR-NOP <=> H+ + beta-D-Fructose 6-phosphate + NADH-P-OR-NOP (rxn21895; gapfilling)
O2 + H+ + Carbazole + NADH-P-OR-NOP <=> 2'-Aminobiphenyl-2,3-diol + NAD-P-OR-NOP (rxn21900; gapfilling)
H2O + S-benzyl-L-cysteine sulfoxide <=> NH3 + Pyruvate + PMSA (rxn21911; gapfilling)
NADPH + O2 + H+ + Pratensein => 2 H2O + NADP + 5-hydroxy-pseudobaptigenin (rxn21929; gapfilling)
H2O + Keratan-Gal-6S <=> Sulfate + H+ + Keratan-galactose (rxn21955; gapfilling)
H2O + Keratan-sulfate-NAcGlcN6S <=> Sulfate + H+ + Keratan-sulfate-NAcGlc (rxn21959; gapfilling)
Chondroitin-Sulfate-C <=> 4-Deoxy-beta-D-gluc-4-enuronosyl-(1,3)-N-acetyl-D-galactosamine 6-sulfate (rxn21962; gapfilling)
S-Adenosyl-L-methionine + 23S-rRNA-guanine-745 <=> S-Adenosyl-homocysteine + H+ + 23S-rRNA-N1-methylguanine745 (rxn21963; gapfilling)
S-Adenosyl-L-methionine + 23S-rRNA-guanine-2445 <=> S-Adenosyl-homocysteine + H+ + 23S-RRNA-N2-METHYLGUANINE2445 (rxn21964; gapfilling)
S-Adenosyl-L-methionine + 16S-rRNA-guanine-1207 <=> S-Adenosyl-homocysteine + H+ + 16S-rRNA-N2-methylguanine1207 (rxn21965; gapfilling)
S-Adenosyl-L-methionine + 16S-rRNA-guanine-527 <=> S-Adenosyl-homocysteine + 16S-rRNA-N7-methylguanine527 (rxn21966; gapfilling)
S-Adenosyl-L-methionine + 27S-pre-rRNA-guanosine-2992 <=> S-Adenosyl-homocysteine + 27S-pre-rRNA-2-O-methylguanosine2922 (rxn21968; gapfilling)
2 S-Adenosyl-L-methionine + 23S-rRNA-adenine-2503 <=> S-Adenosyl-homocysteine + L-Methionine + 5'-Deoxyadenosine + 23S-rRNA-2-methyladenine2503 (rxn21969; gapfilling)
S-Adenosyl-L-methionine + 23S-rRNA-guanine-2551 <=> S-Adenosyl-homocysteine + H+ + 23S-rRNA-2-O-methylguanosine2251 (rxn21971; gapfilling)
S-Adenosyl-L-methionine + 23S-rRNA-cytidine-2498 <=> S-Adenosyl-homocysteine + H+ + 23S-rRNA-2-O-methylcytidine2498 (rxn21972; gapfilling)
S-Adenosyl-L-methionine + 16S-rRNA-cytosine967 <=> S-Adenosyl-homocysteine + H+ + 16S-rRNA-5-O-methylcytosine967 (rxn21973; gapfilling)
S-Adenosyl-L-methionine + 23S-rRNA-pseudouridine1915 <=> S-Adenosyl-homocysteine + H+ + 23S-rRNA-N3-methylpseudouridine1915 (rxn21974; gapfilling)
S-Adenosyl-L-methionine + 16S-rRNA-cytosine1407 <=> S-Adenosyl-homocysteine + H+ + 16S-rRNA-5-O-methylcytosine1407 (rxn21975; gapfilling)
S-Adenosyl-L-methionine + 16S-rRNA-guanine-1405 <=> S-Adenosyl-homocysteine + 16S-rRNA-7-methylguanine1405 (rxn21976; gapfilling)
S-Adenosyl-L-methionine + 16S-rRNA-adenine1408 <=> S-Adenosyl-homocysteine + 16S-rRNA-N1-methyladenine1408 (rxn21977; gapfilling)
S-Adenosyl-L-methionine + 23S-rRNA-adenine-1618 <=> S-Adenosyl-homocysteine + H+ + 23S-rRNA-N6-methyladenine1618 (rxn21978; gapfilling)
2 S-Adenosyl-L-methionine + 23S-rRNA-adenine-2085 <=> 2 S-Adenosyl-homocysteine + 2 H+ + 23S-rRNA-N6-dimethyladenine2085 (rxn21979; gapfilling)
S-Adenosyl-L-methionine + 16S-rRNA-uracil1498 <=> S-Adenosyl-homocysteine + H+ + 16S-rRNA-N3-methyluracil1498 (rxn21980; gapfilling)
S-Adenosyl-L-methionine + 23S-rRNA-guanine-748 <=> S-Adenosyl-homocysteine + H+ + 23S-rRNA-N1-methylguanine748 (rxn21981; gapfilling)
S-Adenosyl-L-methionine + 23S-rRNA-uracil-747 <=> S-Adenosyl-homocysteine + H+ + 23S-rRNA-5-methyluracil747 (rxn21982; gapfilling)
S-Adenosyl-L-methionine + 23S-rRNA-uracil-1939 <=> S-Adenosyl-homocysteine + H+ + 23S-rRNA-5-methyluracil1939 (rxn21983; gapfilling)
S-Adenosyl-L-methionine + 23S-rRNA-cytosine-1962 <=> S-Adenosyl-homocysteine + H+ + 23S-rRNA-5-methylcytosine1962 (rxn21984; gapfilling)
(nothing) => 4-Deoxy-beta-D-gluc-4-enuronosyl-(1,3)-N-acetyl-D-galactosamine 6-sulfate (rxn21993; gapfilling)
H2O + Chondroitin-sulfates <=> Chondroitin-sulfate-disaccharides (rxn21996; gapfilling)
H2O + N-ACETYL-D-GALACTOSALAMINYL-R <=> N-Acetyl-beta-D-galactosamine + Glycans (rxn21998; gapfilling)
4 S-Adenosyl-L-methionine + 16S-rRNA-adenine1518-adenine1519 <=> 4 S-Adenosyl-homocysteine + 4 H+ + 16S-rRNA-N6-dimethyladenine1518-1519 (rxn22006; gapfilling)
4 S-Adenosyl-L-methionine + 18S-rRNA-adenine1779-adenine1780 <=> 4 S-Adenosyl-homocysteine + 4 H+ + 18S-rRNA-N6-dimethyladenine1779-1780 (rxn22007; gapfilling)
S-Adenosyl-L-methionine + 23S-rRNA-guanine-1835 <=> S-Adenosyl-homocysteine + H+ + 23S-rRNA-N2-methylguanine1835 (rxn22008; gapfilling)
S-Adenosyl-L-methionine + 16S-rRNA-cytidine1402 <=> S-Adenosyl-homocysteine + H+ + 16S-rRNA-2-O-methylcytidine1402 (rxn22009; gapfilling)
S-Adenosyl-L-methionine + 16S-rRNA-cytidine1402 <=> S-Adenosyl-homocysteine + H+ + 16S-rRNA-N4-methylcytidine1402 (rxn22010; gapfilling)
6 H2O + O2 + 4 Manganese(3+) <=> 12 H+ + 4 Manganese(IV) oxide (rxn22016; gapfilling)
O2 + 4 Mn2+ + 4 H+ <=> 2 H2O + 4 Manganese(3+) (rxn22017; gapfilling)
O2 + Spirilloxanthin + Reduced-ferredoxins => H2O + 2-Ketospirilloxanthin + Oxidized-ferredoxins (rxn22020; gapfilling)
2 3-(8'Z,11' E,13' Z-pentadecatrienyl )catechol => 2 H+ + 14'-(3,4-dihydroxy-5'-alkenyl) phenyl-3-[9'E,11' E,13' Z-pentacatrienl]catechol (rxn22024; gapfilling)
O2 + 2 3-(8'Z,11' E,13' Z-pentadecatrienyl )catechol => H2O + 8'-(3,4-dihydroxy-5-alkenyl)phenyl-3-[9'E,11'E-pentadecatrienyl]catechol (rxn22032; gapfilling)
H2O + 2-amino-4-({1-[(carboxymethyl)carbamoyl]-2-{[cyano(1H-indol-3-yl)methyl]sulfanyl}ethyl}carbamoyl)butanoic acid <=> Glycine + 2-amino-4-[(1-carboxy-2-{[cyano(1H-indol-3-yl)methyl]sulfanyl}ethyl)carbamoyl]butanoic acid (rxn22034; gapfilling)
H2O + 2-amino-4-[(1-carboxy-2-{[cyano(1H-indol-3-yl)methyl]sulfanyl}ethyl)carbamoyl]butanoic acid <=> L-Glutamate + 2-amino-3-{[cyano(1H-indol-3-yl)methyl]sulfanyl}propanoic acid (rxn22035; gapfilling)
ATP + CoA + Sulfoacetate => PPi + AMP + Sulfoacetyl-CoA (rxn22042; gapfilling)
H2O + 2-Hydroxy-2,3-dihydrogenistein <=> 2 H+ + dibenzoylmethane (rxn22050; gapfilling)
IGFBP4 <=> 2 Peptides (rxn22053; gapfilling)
IGFBP5 <=> 2 Peptides (rxn22054; gapfilling)
RAD21-Cohesin-Subunits <=> 2 Peptides (rxn22055; gapfilling)
NAD-P-OR-NOP + n-Alkanals <=> H+ + Alk-2-enals + NADH-P-OR-NOP (rxn22056; gapfilling)
Beta-amyloid-precursor-proteins <=> Beta-cleaved-C-terminal-APP-Peptide + Beta-cleaved-soluble-APP (rxn22057; gapfilling)
Protein-S-farnesyl-L-cysteines <=> PROTEIN-C-TERMINAL-S-ETC-CYSTEINE + Peptides (rxn22058; gapfilling)
Aggrecan <=> Aggrecan-Cleavage-products (rxn22060; gapfilling)
Octadecanal + ACP + NAD-P-OR-NOP <=> 2 H+ + Stearoyl-[acyl-carrier protein] + NADH-P-OR-NOP (rxn22065; gapfilling)
H+ + CPD0-1551 + NADH-P-OR-NOP <=> Glycerol + NAD-P-OR-NOP (rxn22067; gapfilling)
NAD + chloroethylmalonyl-CoA <=> NADH + CO2 + 4-chloro-crotonyl-CoA (rxn22077; gapfilling)
Prephenate + Donor-H2 <=> Acceptor + Prephenic acid (rxn22078; gapfilling)
NADP + (S)-2,3-dihydroxypropane-1-sulfonate <=> NADPH + H+ + 2-oxo-3-hydroxy-propane-1-sulfonate (rxn22083; gapfilling)
Aliphatic-S-hydroxynitriles <=> HCN + Aliphatic-aldehydes-or-ketones (rxn22085; gapfilling)
Aromatic-S-hydroxynitriles <=> HCN + Aryl-Aldehyde (rxn22086; gapfilling)
Acceptor + RS-3-Sulfolactate <=> 3-Sulfopyruvate + Donor-H2 (rxn22089; gapfilling)
Very-Long-Chain-3-Hydroxyacyl-CoAs <=> H2O + Very-Long-Chain-Trans-23-Dehydroacyl-CoA (rxn22097; gapfilling)
(3R)-3-hydroxy-behenoyl-CoA <=> H2O + (2E)-docosenoyl-CoA (rxn22098; gapfilling)
(3R)-3-hydroxy-cerotoyl-CoA <=> H2O + (2E)-cerotenoyl-CoA (rxn22100; gapfilling)
streptothricin D acid => H2O + streptothricin D (rxn22106; gapfilling)
S-Adenosyl-L-methionine + 2-Methoxy-6-Polyprenyl-14-Benzoquinols <=> S-Adenosyl-homocysteine + H+ + 6Methoxy5Methyl2Polyprenyl14Benzoquinol (rxn22107; gapfilling)
S-Adenosyl-L-methionine + 34-Dihydroxy-5-Polyprenylbenzoates <=> S-Adenosyl-homocysteine + H+ + 3-Methoxy-4-Hydroxy-5-Polyprenylbenzoate (rxn22113; gapfilling)
S-Adenosyl-L-methionine + Demethylated-Ubiquinols <=> S-Adenosyl-homocysteine + H+ + Ubiquinols (rxn22118; gapfilling)
H2O + 2 H+ + (13E)-8alpha-hydroxylabda-13-en-15-yl diphosphate => PPi + labd-13-en-8alpha-,15 diol (rxn22127; gapfilling)
(13E)-8alpha-hydroxylabda-13-en-15-yl diphosphate => PPi + manoyl oxide (rxn22128; gapfilling)
(13E)-8alpha-hydroxylabda-13-en-15-yl diphosphate => PPi + 13-epi manoyl oxide (rxn22129; gapfilling)
CoA + (R)-3-Hydroxydecanoyl-[acyl-carrier protein] <=> ACP + (R)-3-hydroxydecanoyl-CoA (rxn22146; gapfilling)
(nothing) <=> (nothing) (rxn22163; gapfilling)
H2O2 + Reactive Blue 5 => 4 H+ + Phthalate + 2,2'-disulfonyl azobenzene + 3-[(4-amino-6-chloro-1,3,5-triazin-2-yl)amino]benzenesulfonate (rxn22164; gapfilling)
Fusicocca-2,10(14)-diene => diterpene glucoside (rxn22170; gapfilling)
NAD + D-Gulitol <=> NADH + H+ + L-Fructose (rxn22171; gapfilling)
NAD + D-Talitol <=> NADH + H+ + D-Psicose (rxn22172; gapfilling)
16S-rRNA-uridine516 <=> 16S-rRNA-pseudouridine516 (rxn22173; gapfilling)
23S-rRNA-uridine2457 <=> 23S-rRNA-pseudouridine2457 (rxn22174; gapfilling)
23S-rRNA-uridine2604 <=> 23S-rRNA-pseudouridine2604 (rxn22175; gapfilling)
23S-rRNA-uridine2605 <=> 23S-rRNA-pseudouridine2605 (rxn22176; gapfilling)
23S-rRNA-uridine1911-1915-1917 <=> 23S-rRNA-pseudouridine1911-1915-1917 (rxn22177; gapfilling)
23S-rRNA-uridine955-2504-2580 <=> 23S-rRNA-pseudouridine955-2504-2580 (rxn22178; gapfilling)
tRNA-uridine55 <=> tRNA-pseudouridine55 (rxn22179; gapfilling)
tRNA-uridine65 <=> tRNA-pseudouridine65 (rxn22180; gapfilling)
tRNA-uridine13 <=> tRNA-pseudouridine13 (rxn22181; gapfilling)
tRNA-uridine32 <=> tRNA-pseudouridine32 (rxn22182; gapfilling)
23S-rRNA-uridine746 <=> 23S-rRNA-pseudouridine746 (rxn22183; gapfilling)
S-Adenosyl-L-methionine + 23S-rRNA-uridine-2552 <=> S-Adenosyl-homocysteine + H+ + 23S-rRNA-2-O-methyluridine2552 (rxn22185; gapfilling)
NADPH + O2 + H+ + Isoflavones <=> H2O + NADP + 2-Hydroxyisoflavones (rxn22186; gapfilling)
Malonyl-CoA + Anthranilyl-CoA => 2 CoA + CO2 + 4-Hydroxy-2-quinolone (rxn22190; gapfilling)
S-Adenosyl-L-methionine + Cytosine-34-tRNA-Precursors <=> S-Adenosyl-homocysteine + H+ + 5-METHYLCYTOSINE-34-TRNA-PRECURSORS (rxn22194; gapfilling)
S-Adenosyl-L-methionine + Cytosine-38-in-tRNAs <=> S-Adenosyl-homocysteine + H+ + 5-Methylcytosine-38-in-tRNAs (rxn22195; gapfilling)
S-Adenosyl-L-methionine + Cytosine-40-tRNA-Precursors <=> S-Adenosyl-homocysteine + H+ + 5-Methylcytosine-40-tRNA-Precursors (rxn22196; gapfilling)
S-Adenosyl-L-methionine + Cytosine-48-tRNAs <=> S-Adenosyl-homocysteine + H+ + 5-Methylcytosine-48-tRNAs (rxn22197; gapfilling)
S-Adenosyl-L-methionine + Cytosine-49-tRNAs <=> S-Adenosyl-homocysteine + H+ + 5-Methylcytosine-49-tRNAs (rxn22198; gapfilling)
S-Adenosyl-L-methionine + Cytidine-34-tRNAs <=> S-Adenosyl-homocysteine + H+ + 2-O-Methylcytidine-34-tRNAs (rxn22199; gapfilling)
S-Adenosyl-L-methionine + 5-carbo-me-ami-me-ur-34-tRNALeu <=> S-Adenosyl-homocysteine + H+ + 5-CarboxyMeAmMe-2-O-MeU34-tRNALeu (rxn22200; gapfilling)
S-Adenosyl-L-methionine + Cytidine-32-tRNAs <=> S-Adenosyl-homocysteine + H+ + 2-O-Methylcytidine-32-tRNAs (rxn22201; gapfilling)
S-Adenosyl-L-methionine + Uridine32-in-tRNA <=> S-Adenosyl-homocysteine + H+ + 2-O-Methyluridine32-tRNA (rxn22202; gapfilling)
S-Adenosyl-L-methionine + cytidine-32-or-guanosine-34-tRNAs <=> S-Adenosyl-homocysteine + 2-O-MeCyt32-or-2-O-MeGuan-34-tRNAs (rxn22203; gapfilling)
S-Adenosyl-L-methionine + Cytidine-56-tRNAs <=> S-Adenosyl-homocysteine + H+ + 2-O-methylcytidine-56-tRNAs (rxn22204; gapfilling)
H2O + Bis(1L-myo-inositol)-3,1'-phosphate 1-phosphate <=> Phosphate + DIP (rxn22209; gapfilling)
3 NADPH + 3 O2 + 2 H+ + 29-norlanosterol => 4 H2O + 3 NADP + Formate + 4alpha-methyl-5alpha-cholesta-8,14,24-trien-3beta-ol (rxn22210; gapfilling)
ATP + CoA + Citronellates => PPi + AMP + Citronellyl-CoA (rxn22228; gapfilling)
5-Methylhex-4-enoyl-CoA + Acceptor <=> (2E)-5-Methylhexa-2,4-dienoyl-CoA + Donor-H2 (rxn22231; gapfilling)
3-Hydroxy-5-methylhex-4-enoyl-CoA + Acceptor <=> 5-Methyl-3-oxo-4-hexenoyl-CoA + Donor-H2 (rxn22232; gapfilling)
O2 + 4-Nitrocatechol + NADH-P-OR-NOP <=> H2O + Nitrite + Hydroxybenzoquinone + NAD-P-OR-NOP (rxn22276; gapfilling)
O2 + 2,3-Dehydro-UWM6 + NADH-P-OR-NOP <=> 2 H2O + 8-methyltetraphene-1,5,6,11,12-pentol + NAD-P-OR-NOP (rxn22288; gapfilling)
NADP + NDP-26-dideoxy-D-threo-4-hexulose <=> NADPH + H+ + NDP-4-dehydro-26-dideoxy-D-glucose (rxn22297; gapfilling)
NDP-26-dideoxy-D-threo-4-hexulose <=> NDP-26-dideoxy-L-erythro-4-hexulose (rxn22298; gapfilling)
NADP + NDP-L-digitoxose <=> NADPH + H+ + NDP-26-dideoxy-L-erythro-4-hexulose (rxn22299; gapfilling)
ATP + Protein-ribulosamines <=> ADP + H+ + Protein-phospho-ribulosamines (rxn22305; gapfilling)
ATP + Protein-psicosamines <=> ADP + H+ + Protein-phospho-psicosamines (rxn22306; gapfilling)
ATP + Protein-fructosamines <=> ADP + H+ + Protein-phospho-fructosamines (rxn22307; gapfilling)
ATP + Protein-erythrulosamines <=> ADP + H+ + Protein-phospho-erythrulosamines (rxn22308; gapfilling)
NAD + 1-hydroxy-2-phosphorylethylphosphonate <=> NADH + 2 H+ + 1-keto-2-phosphorylethylphosphonate (rxn22311; gapfilling)
H2O + Glucotropeolin <=> H+ + beta-D-Glucose + benzylglucosinolate aglycone (rxn22320; gapfilling)
H+ + N,N-Dihydroxy-L-phenylalanine => H2O + CO2 + N-Benzylformamide (rxn22372; gapfilling)
NAD + Dulcose <=> NADH + H+ + L-xylo-3-hexulose (rxn22377; gapfilling)
Dulcose + Acceptor <=> L-Sorbose + Donor-H2 (rxn22379; gapfilling)
H2O + Vinyl acetate <=> Formate + H+ + 2-Propen-1-ol (rxn22381; gapfilling)
H2O + Alpha-D-Galactosides <=> alpha-D-Galactose + RH (rxn22382; gapfilling)
NAD + 2-Dehydro-3-deoxy-L-rhamnonate <=> NADH + H+ + L-2,4-diketo-3-deoxyrhamnonate (rxn22385; gapfilling)
H2O + 2-O-acetyl-Rhamnogalacturns <=> Acetate + Rhamnogalacturonans-I (rxn22387; gapfilling)
H2O + 3-O-acetyl-Rhamnogalacturns <=> Acetate + Rhamnogalacturonans-I (rxn22388; gapfilling)
H2O + N-Acylphosphatidylethanolamines <=> DIACYLGLYCEROL-PYROPHOSPHATE + N-Acylethanolamines (rxn22399; gapfilling)
H2O2 + Donor-H2 <=> 2 H2O + Acceptor (rxn22402; gapfilling)
2 NADPH + O2 + 12,13-DHOA => H2O + 2 NADP + 12,13,17-trihydroxyoctadeca-9-enoate (rxn22451; gapfilling)
NADPH + H+ + 5-phospho-alpha-D-ribose-1-preQ0 => NADP + NH3 + [(1R,2R,3S,4S)-4-{5-cyano-4-oxo-3H-pyrrolo[2,3-d]pyrimidin-7-yl}-2,3-dihydroxycyclopentyl]methyl phosphate (rxn22469; gapfilling)
S-Adenosyl-L-methionine + 3-Polyrenyl-benzene-1-2-diols <=> S-Adenosyl-homocysteine + H+ + 2-Methoxy-6-polyprenyl-phenols (rxn22480; gapfilling)
FR-008-III => PABA -CoA (rxn22485; gapfilling)
Indole-3-carbaldehyde => Indole-3-carboxylate (rxn22528; gapfilling)
2 H2O => 2 Phosphate (rxn22536; gapfilling)
H2O + Levan <=> Sucrose + D-Fructose (rxn22629; gapfilling)
4 O2 + 4,4'-Diapolycopene + 4 Donor-H2 <=> 6 H2O + 4,4'-Diapolycopenedial + 4 Acceptor (rxn22631; gapfilling)
S-Adenosyl-L-methionine + Uridine2479-in-23S-rRNA <=> S-Adenosyl-homocysteine + H+ + 2-O-methyluridine2479-in-23S-rRNA (rxn22634; gapfilling)
S-Adenosyl-L-methionine + Guanine2535-in-23S-rRNA <=> S-Adenosyl-homocysteine + H+ + N1-methylguanine2535-in-23S-rRNA (rxn22635; gapfilling)
H2O + D-Xylonolactone => H+ + D-xylonate (rxn22685; gapfilling)
3alpha-androstanediol + NAD-P-OR-NOP <=> H+ + Androstanolone + NADH-P-OR-NOP (rxn22725; gapfilling)
NADPH + H+ + Enones <=> NADP + LONG-CHAIN-KETONE (rxn22729; gapfilling)
Gellan <=> beta-D-4-Deoxy-delta4-GlcA-(1->4)-beta-D-Glc-(1->4)-alpha-L-Rha-(1->3)-beta-D-Glc (rxn22731; gapfilling)
Ni2+ + CARBON-MONOXIDE-DEHYDROGENASE-APO-FORM <=> Holo-CO-dehydrogenases (rxn22749; gapfilling)
NADPH + H+ + 1-buten-3-one => NADP + MEK (rxn22752; gapfilling)
NADPH + H+ + 1-penten-3-one => NADP + 1-pentan-3-one (rxn22755; gapfilling)
NADPH + H+ + (E)-2-hexen-4-one => NADP + 3-hexanone (rxn22757; gapfilling)
H2O + Pullulans <=> Amylotriose (rxn22763; gapfilling)
H2O => Chitobiose (rxn22768; gapfilling)
H2O + beta-homovaline-beta-homoalanine-beta-homoleucine <=> L-beta-Leucine + beta-homoalanine-beta-homoleucine (rxn22777; gapfilling)
H2O + Pyrrole-2-carboxylate => H2CO3 + Pyrroles (rxn22787; gapfilling)
NAD + H+ + Reduced-2-4Fe-4S-Ferredoxins <=> NADH + Oxidized-2-4Fe-4S-Ferredoxins (rxn22825; gapfilling)
S-Adenosyl-L-methionine + Uridine44-in-tRNA-Ser <=> S-Adenosyl-homocysteine + H+ + 2-O-Methyluridine44-tRNASer (rxn22828; gapfilling)
S-Adenosyl-L-methionine + Guanine10-in-tRNA <=> S-Adenosyl-homocysteine + H+ + tRNA-Containing-N2-Methylguanine-10 (rxn22829; gapfilling)
2 S-Adenosyl-L-methionine + Guanine10-in-tRNA <=> 2 S-Adenosyl-homocysteine + 2 H+ + tRNA-Containing-N2-dimethylguanine-10 (rxn22832; gapfilling)
S-Adenosyl-L-methionine + Guanine26-in-tRNA <=> S-Adenosyl-homocysteine + H+ + tRNA-Containing-N2-Methylguanine-26 (rxn22833; gapfilling)
2 S-Adenosyl-L-methionine + Guanine26-in-tRNA <=> 2 S-Adenosyl-homocysteine + 2 H+ + tRNA-Containing-N2-dimethylguanine-26 (rxn22835; gapfilling)
S-Adenosyl-L-methionine + Guanine26-Guanine27-in-tRNAs <=> S-Adenosyl-homocysteine + H+ + tRNA-Containing-N2-Methylgua-26-Gua27 (rxn22836; gapfilling)
4 S-Adenosyl-L-methionine + Guanine26-Guanine27-in-tRNAs <=> 4 S-Adenosyl-homocysteine + 4 H+ + tRNA-Containing-N2-DiMeGua-26-DiMeGua27 (rxn22840; gapfilling)
1,2-(9Z-octadecenoyl)-sn-glycero-3-phosphocholine <=> 2 H+ + 1-18:2-2-18:1-phosphatidylcholine (rxn22846; gapfilling)
1,2-(9Z-octadecenoyl)-sn-glycero-3-phosphocholine <=> 2 H+ + 1-(9Z-octadecenoyl)-2-(9Z,12Z-octadecadienoyl)-sn-glycero-3-phosphocholine (rxn22847; gapfilling)
1-Hexadecanoyl-2-(9Z-octadecenoyl)-sn-glycero-3-phosphocholine <=> 2 H+ + 1-16:0-2-18:2-phosphatidylcholine (rxn22856; gapfilling)
H+ + Pyrrole-2-carboxylate => CO2 + Pyrroles (rxn22858; gapfilling)
H2O + Xyl-alpha(1,6)-Glc => beta-D-Glucose + alpha-D-Xylose (rxn22870; gapfilling)
S-Adenosyl-L-methionine + dTDP-4-amino-2,3,4,6-tetradeoxy-D-glucose <=> S-Adenosyl-homocysteine + H+ + TDP-N-monodesmethyl-D-forosamine (rxn22874; gapfilling)
H2O + Ferulaldehyde + NAD-P-OR-NOP <=> 2 H+ + Ferulate + NADH-P-OR-NOP (rxn22875; gapfilling)
NADPH + O2 + H+ + (+)-7-iso-JA-L-Ile => H2O + NADP + (3R, 7S)-12-OH-JA-Ile (rxn22887; gapfilling)
H2O + Porphyrans <=> LS6-G + Neoagaro-oligosaccharides (rxn22888; gapfilling)
H2O + agarohexaose => agarotriose + neoagarotriose (rxn22892; gapfilling)
H2O + 3,6-anhydro-alpha-L-galactopyranosyl-(1->3)-D-galactose => beta D-Galactose + 3,6-anhydro-alpha-L-galactopyranose (rxn22894; gapfilling)
H2O + neoagarotetraose => 3,6-anhydro-alpha-L-galactopyranose + agarotriose (rxn22895; gapfilling)
H2O + neoagarohexaose => 3,6-anhydro-alpha-L-galactopyranose + agaropentaose (rxn22898; gapfilling)
H2O + 1-3-Diacylglycerols <=> Fatty-Acids + Monoacylglycerols (rxn22901; gapfilling)
NAD + Reduced-Flavins <=> NADH + 2 H+ + Oxidized- (rxn22911; gapfilling)
NAD + 7(8) 7'(8')-tetrahydrojusticidin B <=> NADH + H+ + 7(8)-dihydrojusticidin B (rxn22915; gapfilling)
56-Dihydrouracil16-in-tRNAs + NAD-P-OR-NOP <=> H+ + NADH-P-OR-NOP + Uracil16-in-tRNAs (rxn22917; gapfilling)
56-Dihydrouracil17-in-tRNAs + NAD-P-OR-NOP <=> H+ + NADH-P-OR-NOP + Uracil17-in-tRNAs (rxn22918; gapfilling)
56-Dihydrouracil20-in-tRNAs + NAD-P-OR-NOP <=> H+ + NADH-P-OR-NOP + Uracil20-in-tRNAs (rxn22919; gapfilling)
56-Dihydrouracil47-in-tRNAs + NAD-P-OR-NOP <=> H+ + NADH-P-OR-NOP + Uracil47-in-tRNAs (rxn22920; gapfilling)
S-Adenosyl-L-methionine + Guanine37-in-tRNA <=> S-Adenosyl-homocysteine + H+ + tRNA-Containing-N1-Methylguanine-37 (rxn22921; gapfilling)
S-Adenosyl-L-methionine + Guanine9-in-tRNA <=> S-Adenosyl-homocysteine + H+ + tRNA-Containing-N1-Methylguanine-9 (rxn22922; gapfilling)
S-Adenosyl-L-methionine + carbo-me-ur-34-tRNA <=> S-Adenosyl-homocysteine + 5-2-me-oxy-2-oxo-et-ur-34-tRNA (rxn22924; gapfilling)
S-Adenosyl-L-methionine + 16S-rRNA-cytidine1409 <=> S-Adenosyl-homocysteine + H+ + 16S-rRNA-2-O-methylcytidine1409 (rxn22925; gapfilling)
S-Adenosyl-L-methionine + 23S-rRNA-cytidine-1920 <=> S-Adenosyl-homocysteine + H+ + 23S-rRNA-2-O-methylcytidine1920 (rxn22926; gapfilling)
S-Adenosyl-L-methionine + 23S-rRNA-adenosine-1067 <=> S-Adenosyl-homocysteine + H+ + 23S-rRNA-2-O-methyladenosine1067 (rxn22927; gapfilling)
2 S-Adenosyl-L-methionine + 23S-rRNA-adenine-2503 <=> S-Adenosyl-homocysteine + L-Methionine + 5'-Deoxyadenosine + 23S-rRNA-8-methyladenine2503 (rxn22928; gapfilling)
S-Adenosyl-L-methionine + tRNA-Adenine-58 <=> S-Adenosyl-homocysteine + tRNA-Containing-N1-MethylAdenine-58 (rxn22929; gapfilling)
2 S-Adenosyl-L-methionine + Adenine57-Adenine58-tRNAs <=> 2 S-Adenosyl-homocysteine + N1-MeAdenine57-MeAdenine58-tRNAs (rxn22931; gapfilling)
S-Adenosyl-L-methionine + tRNA-Adenine-9 <=> S-Adenosyl-homocysteine + tRNA-Containing-N1-MethylAdenine-9 (rxn22932; gapfilling)
S-Adenosyl-L-methionine + tRNA-Adenine-22 <=> S-Adenosyl-homocysteine + tRNA-Containing-N1-MethylAdenine-22 (rxn22933; gapfilling)
56-Dihydrouracil20a-in-tRNAs + NAD-P-OR-NOP <=> H+ + NADH-P-OR-NOP + Uracil20a-in-tRNAs (rxn22935; gapfilling)
56-Dihydrouracil20b-in-tRNAs + NAD-P-OR-NOP <=> H+ + NADH-P-OR-NOP + Uracil20b-in-tRNAs (rxn22936; gapfilling)
S-Adenosyl-L-methionine + Pro-tRNA-Cytidine4 <=> S-Adenosyl-homocysteine + H+ + Pro-tRNA-2-O-MeCytidine4 (rxn22937; gapfilling)
S-Adenosyl-L-methionine + Cytidine4-tRNAGly-GCC <=> S-Adenosyl-homocysteine + H+ + 2-O-MeCytidine4-tRNAGLY-GCC (rxn22938; gapfilling)
S-Adenosyl-L-methionine + His-tRNA-Adenosine4 <=> S-Adenosyl-homocysteine + H+ + His-tRNA-2-O-MeAdenosine4 (rxn22939; gapfilling)
S-Adenosyl-L-methionine + Val-tRNA1-Adenine37 <=> S-Adenosyl-homocysteine + H+ + Val-tRNA1-N6-MeAdenine37 (rxn22940; gapfilling)
L-Cysteine-Desulfurases-with-Prosequence <=> L-Cysteine-Desulfurases + Peptides (rxn22942; gapfilling)
Carotenoid-psi-end-group <=> Carotenoid-epsilon-end-group (rxn22948; gapfilling)
Carotenoid-psi-end-group <=> Carotenoid-beta-end-group (rxn22949; gapfilling)
21S-rRNA-uridine-2819 <=> 21S-rRNA-Pseudouridine-2819 (rxn22951; gapfilling)
Uridine31-in-tRNA <=> tRNA-pseudouridine-31 (rxn22952; gapfilling)
tRNA-with-uridine-54 <=> tRNA-pseudouridine-54 (rxn22953; gapfilling)
ATP + 2 H+ + p-his-tRNAS <=> PPi + App-his-tRNAs (rxn22955; gapfilling)
O2 + cis-5-enoyl-CoA <=> H2O2 + trans-2-cis-5-dienoyl-CoA (rxn22963; gapfilling)
NADPH + (R)-3-hydroxyvaleryl-CoA => NADP + 3 H+ + beta-ketovaleryl-CoA (rxn23002; gapfilling)
2 H2O + methylthioacryloyl-CoA => CoA + CO2 + Acetaldehyde + MTTL (rxn23011; gapfilling)
H2O + Dietary-retinyl-esters <=> H+ + Retinol + Long-Chain-Fatty-Acids (rxn23016; gapfilling)
NADPH + O2 + H+ + ent-Isokaurene => H2O + NADP + ent-kaur-15-en-17-oate (rxn23037; gapfilling)
H2O + N-Formyl-4-amino-5-aminomethyl-2-methylpyrimidine <=> Formate + 4-Amino-5-aminomethyl-2-methylpyrimidine (rxn23044; gapfilling)
S-Adenosyl-L-methionine + 3prime-Hydroxy-Flavones <=> S-Adenosyl-homocysteine + 3prime-Methoxy-Flavones (rxn23047; gapfilling)
H2O + Archaeal-Preflagellins <=> Archaeal-Flagellins + Leader-Sequences (rxn23049; gapfilling)
H2O + Chitodextrins <=> Chitobiose (rxn23051; gapfilling)
H2O + Chitodextrins <=> chitotriose (rxn23053; gapfilling)
H2O + beta-D-glucosaminyl-(1->4)-beta-D-glucosamine-6-phosphate => GLUM + D-Glucosamine phosphate (rxn23060; gapfilling)
H2O + (E)-S-(1-butenyl) cysteine S-oxide <=> NH3 + Pyruvate + 1-butenesulfenate (rxn23062; gapfilling)
NADP + 1,3-eicosanediol, 2-amino- <=> NADPH + H+ + 2-amino-1-hydroxyicosan-3-one (rxn23070; gapfilling)
NADP + L-threo-DHS <=> NADPH + H+ + 3-Dehydrosphinganine (rxn23074; gapfilling)
NADPH + O2 + H+ + (S)-beta-Macrocarpene => H2O + NADP + [4-(5,5-dimethylcyclohex-1-en-1-yl)-cyclohex-1-en-1-yl] methanol (rxn23084; gapfilling)
NADP + 3 beta-hydroxy-7,12-diketocholanate <=> NADPH + H+ + Dehydrocholic acid (rxn23105; gapfilling)
24-hydroxy-3-oxocholest-4-en-26-oyl-CoA <=> H2O + 3-oxocholest-4,24-dien-26-oyl-CoA (rxn23120; gapfilling)
NAD + 24-hydroxy-3-oxocholest-4-en-26-oyl-CoA <=> NADH + H+ + 3,24-dioxocholest-4-en-26-oyl-CoA (rxn23121; gapfilling)
22-hydroxy-3-oxochol-4-en-24-oyl-CoA <=> H2O + 3-oxochol-4,22-dien-24-oyl-CoA (rxn23124; gapfilling)
NAD + 22-hydroxy-3-oxochol-4-en-24-oyl-CoA <=> NADH + H+ + 3,22-dioxochol-4-en-24-oyl-CoA (rxn23125; gapfilling)
AMP + 2 H+ + Oxidized glutathione + Selenite <=> 2 GSH + Adenylylselenate (rxn23130; gapfilling)
1,1'-dihydroxy-1,1',2,2'-tetrahydroneurosporene <=> H2O + Chloroxanthin (rxn23131; gapfilling)
tRNA-uridine-38-39 <=> tRNA-pseudouridine-38-39 (rxn23133; gapfilling)
NADH + O2 + H+ + 3-one-23,24-bisnorchol-4-en-22-oate => H2O + NAD + 3-one-9-hydroxy-23,24-bisnorchol-4-en-22-oate (rxn23143; gapfilling)
Androsterone + Acceptor <=> DHA + Donor-H2 (rxn23145; gapfilling)
H2O + 3-oxo-23,24-bisnorchol-4,17(20)-dien-22-oyl-CoA => 3-oxo-23,24-bisnorchol-4-en-17-ol-22-oyl-CoA (rxn23147; gapfilling)
3-oxo-23,24-bisnorchol-4-en-17-ol-22-oyl-CoA <=> Propionyl-CoA + Androstenedione (rxn23148; gapfilling)
ATP + CoA + 3-[(3aS,4S,7aS)-7a-Methyl-1,5-dioxo-octahydro-1H-inden-4-yl]propanoate => PPi + AMP + 3-[(3aS,4S,7aS)-7a-methyl-1,5-dioxo-octahydro-1H-inden-4-yl]propanoyl-CoA (rxn23149; gapfilling)
NADP + 5-hydroxy-3-[(3aS,4S,5R,7aS)-7a-methyl-1,5-dioxo-octahydro-1H-inden-4-yl]propanoyl-CoA <=> NADPH + H+ + 3-[(3aS,4S,7aS)-7a-methyl-1,5-dioxo-octahydro-1H-inden-4-yl]propanoyl-CoA (rxn23150; gapfilling)
Acceptor + 5-hydroxy-3-[(3aS,4S,5R,7aS)-7a-methyl-1,5-dioxo-octahydro-1H-inden-4-yl]propanoyl-CoA <=> (2E)-3-[(3aS,4S,5R,7aS)-5-hydroxy-7a-methyl-1-oxo-octahydro-1H-inden-4-yl]prop-2-enoyl-CoA + Donor-H2 (rxn23151; gapfilling)
3-[(3aS,4S,5R,7aS)-5-hydroxy-7a-methyl-1-oxo-octahydro-1H-inden-4-yl]-3-hydroxypropanoyl-CoA <=> H2O + (2E)-3-[(3aS,4S,5R,7aS)-5-hydroxy-7a-methyl-1-oxo-octahydro-1H-inden-4-yl]prop-2-enoyl-CoA (rxn23152; gapfilling)
NAD + 3-[(3aS,4S,5R,7aS)-5-hydroxy-7a-methyl-1-oxo-octahydro-1H-inden-4-yl]-3-hydroxypropanoyl-CoA <=> NADH + H+ + 3-[(3aS,4S,5R,7aS)-5-hydroxy-7a-methyl-1-oxo-octahydro-1H-inden-4-yl]-3-oxopropanoyl-CoA (rxn23153; gapfilling)
(6R)-6-beta-hydroxy-1,4,5,6-tetrahydronicotinamide-adenine dinucleotide <=> (6S)-6-beta-Hydroxy-1,4,5,6-tetrahydronicotinamide-adenine dinucleotide (rxn23155; gapfilling)
(6R)-6-beta-hydroxy-1,4,5,6-tetrahydronicotinamide-adenine dinucleotide => H2O + NADH (rxn23157; gapfilling)
8(R)-HPODE => (7S,8S,9Z,12Z)-7,8-dihydroxy-9,12-octadecadienoate (rxn23159; gapfilling)
O2 + 2 H+ + 1-Hydroxy-2-naphthoate + NADH-P-OR-NOP <=> H2O + CO2 + 1,2-Naphthalenediol + NAD-P-OR-NOP (rxn23162; gapfilling)
2 S-Adenosyl-L-methionine + dTDP-3-amino-3,4,6-trideoxy-alpha-D-glucopyranose => 2 S-Adenosyl-homocysteine + 2 H+ + dTDP-alpha-D-desosamine (rxn23167; gapfilling)
S-Adenosyl-L-methionine + dTDP-4-amino-4,6-dideoxy-D-glucose + Donor-H2 <=> NH3 + L-Methionine + H+ + 5'-Deoxyadenosine + Acceptor + dTDP-3-oxo-3,4,6-trideoxy-alpha-D-glucopyranose (rxn23169; gapfilling)
2 S-Adenosyl-L-methionine + dTDP-3-amino-3,6-dideoxy-alpha-D-glucopyranose => 2 S-Adenosyl-homocysteine + 2 H+ + dTDP-D-mycaminose (rxn23170; gapfilling)
3-oxo-24-ethyl-cholest-5-ene <=> 3-oxo-24-ethyl-cholest-4-ene (rxn23185; gapfilling)
O2 + Solavetivone + Donor-H2 <=> H2O + Acceptor + 15-hydroxysolavetivone (rxn23195; gapfilling)
4-propyl-L-proline + methylthiolincosamide <=> H2O + N-demethyllincomycin (rxn23200; gapfilling)
5-(L-Alanin-3-yl)-2-hydroxy-cis,cis-muconate 6-semialdehyde => 2 H+ + Stizolobinate (rxn23206; gapfilling)
4-(L-Alanin-3-yl)-2-hydroxy-cis,cis-muconate 6-semialdehyde => 2 H+ + Stizolobate (rxn23207; gapfilling)
1,2,3,6-tetradehydro-propylproline => 4-propyl-L-proline (rxn23209; gapfilling)
dehydroascorbate (bicyclic form) <=> H+ + 2,3-Dioxo-L-gulonate (rxn23210; gapfilling)
H2O + Dehydroascorbate <=> dehydroascorbate (bicyclic form) (rxn23211; gapfilling)
H2O2 + dehydroascorbate (bicyclic form) => 3 H+ + Oxalate + Threonate (rxn23212; gapfilling)
NADPH + H+ + Selenodiglutathione <=> NADP + GSH + Glutathioselenol (rxn23213; gapfilling)
dehydroascorbate (bicyclic form) => 3 H+ + 2,3-cyclic oxalyl theronolactone (rxn23217; gapfilling)
S-Adenosyl-L-methionine + N-terminal-XPK <=> S-Adenosyl-homocysteine + H+ + N-methyl-terminal-XPK (rxn23229; gapfilling)
S-Adenosyl-L-methionine + NN-dimethyl-terminal-YPK <=> S-Adenosyl-homocysteine + NNN-trimethyl-terminal-YPK (rxn23231; gapfilling)
H2O + Blood-Group-Substance-B <=> Oligosaccharides (rxn23234; gapfilling)
N-Methyl-2-oxoglutaramate <=> 2-hydroxy-N-methyl-5-oxoproline (rxn23237; gapfilling)
H+ + 2-Hydroxy-3-oxoadipate => CO2 + 5-hydroxy-4-oxopentanoate (rxn23241; gapfilling)
ATP + Co2-MtmC-Proteins + Donor-H2 <=> ADP + Phosphate + Acceptor + MtmC-Proteins (rxn23245; gapfilling)
ATP + Co2-MtbC-Proteins + Donor-H2 <=> ADP + Phosphate + Acceptor + MtbC-Proteins (rxn23246; gapfilling)
ATP + Co2-MttC-Proteins + Donor-H2 <=> ADP + Phosphate + Acceptor + MttC-Proteins (rxn23247; gapfilling)
NADP + dTDP-D-olivose <=> NADPH + H+ + dTDP-4-oxo-2,6-dideoxy-alpha-D-glucose (rxn23252; gapfilling)
NADP + dTDP-beta-D-oliose <=> NADPH + H+ + dTDP-4-oxo-2,6-dideoxy-alpha-D-glucose (rxn23255; gapfilling)
NADP + dTDP-beta-D-mycarose <=> NADPH + H+ + dTDP-(2R,4S,6S)-4,6-dihydroxy-2,4-dimethyloxan-3-one (rxn23257; gapfilling)
NADP + dTDP-beta-L-mycarose <=> NADPH + H+ + dTDP-(2S,4R,6S)-4,6-dihydroxy-2,4-dimethyloxan-3-one (rxn23258; gapfilling)
dTDP-4-dehydro-2,6-dideoxy-alpha-D-allose + NAD-P-OR-NOP <=> H+ + dTDP 1-ester with (6R)-5,6-dihydro-4-hydroxy-6-methyl-5-oxo-2H-pyran + NADH-P-OR-NOP (rxn23261; gapfilling)
S-Adenosyl-L-methionine + dTDP-4-dehydro-2,6-dideoxy-alpha-D-allose => S-Adenosyl-homocysteine + H+ + dTDP-(2R,4R,6S)-4,6-dihydroxy-2,4-dimethyloxan-3-one (rxn23264; gapfilling)
H2O + 2-Methyl-6-solanyl-1,4-benzoquinol => 5 H+ + Nonaprenyl-4-hydroxybenzoate (rxn23267; gapfilling)
2,4-dihydroxyquinoline => 3 H+ + 4-Hydroxy-2-quinolone (rxn23268; gapfilling)
Phosphate + 4-O-beta-D-Mannopyranosyl-D-glucopyranose => D-Mannose1-phosphate + D-Glucose (rxn23285; gapfilling)
NADPH + O2 + H+ + N-hydroxyhexahomomethioniate => H2O + NADP + N,N-dihydroxyhexahomomethioniate (rxn23293; gapfilling)
H2O + Ethylenzene + Acceptor <=> (S)-1-Phenylethanol + Donor-H2 (rxn23312; gapfilling)
Phosphate => alpha-Maltose 1-phosphate (rxn23328; gapfilling)
2 NADP + (6S)-5,6,7,8-tetrahydrobiopterin <=> 2 NADPH + 2 H+ + 6-Pyruvoyltetrahydropterin (rxn23329; gapfilling)
H2O + Oligosaccharide-With-4-deoxy-D-gluc <=> 5-Dehydro-4-deoxy-D-glucuronate (rxn23333; gapfilling)
Lipoyl-AMP + Apo-GcvH <=> AMP + PROTEIN-LIPOYLLYSINE (rxn23337; gapfilling)
H2O + 3 CoA + delta2,5-3,4,4-trimethylpimelyl-CoA <=> 3 Acetyl-CoA + H+ + Isobutyryl-CoA (rxn23344; gapfilling)
O2 + 1,5-Anhydro-D-mannitol + Reduced-Flavoproteins <=> H2O + H+ + MANNOSE + Oxidized-Flavoproteins (rxn23353; gapfilling)
H2O + 4-Methylaminobutyrate => 2 H+ + Methanamine + 4-Oxobutanoate (rxn23354; gapfilling)
H+ + 3,3'-bipyridine-2,2',5,5',6,6'-hexol + 2 NAD-P-OR-NOP <=> Blue pigment + 2 NADH-P-OR-NOP (rxn23357; gapfilling)
Phosphate + 3-O-alpha-D-glucopyranosyl-L-rhamnopyranose => L-Rhamnose + beta-D-Glucose 1-phosphate (rxn23363; gapfilling)
H2O + N-methylmyosmine => 1-butanone, 4-(methylamino)-1-(3-pyridinyl)- (rxn23365; gapfilling)
2 H2O + O2 + 1-butanone, 4-(methylamino)-1-(3-pyridinyl)- => H2O2 + 3 H+ + Methanamine + 3-Succinoylpyridine (rxn23372; gapfilling)
H2O + O2 + 1-butanone, 4-(methylamino)-1-(3-pyridinyl)- => H2O2 + Methanamine + 4-Oxo-1-(3-pyridyl)-1-butanone (rxn23373; gapfilling)
ADP + 2-Furoyl-CoA + phosphate-group => ATP + CoA + 2-Furoate (rxn23379; gapfilling)
furfuryl alcohol + NAD-P-OR-NOP <=> H+ + Furfural + NADH-P-OR-NOP (rxn23388; gapfilling)
(2Z,4E)-2-hydroxyhexa-2,4-dienedioate <=> (3E)-2-oxohex-3-enedioate (rxn23401; gapfilling)
O2 + 4-amino-3-hydroxybenzoate => 2-amino-5-carboxymuconate-6-semialdehyde (rxn23408; gapfilling)
NAD + H+ + Reduced-Putidaredoxins <=> NADH + Oxidized-Putidaredoxins (rxn23412; gapfilling)
(R)-NADPHX <=> (6S)-6-beta-Hydroxy-1,4,5,6-tetrahydronicotinamide-adenine dinucleotide 2'-phosphate (rxn23415; gapfilling)
NADH + O2 + H+ + 2,2'-Dihydroxybiphenyl => H2O + NAD + 2,2',3-Trihydroxybiphenyl (rxn23423; gapfilling)
NADH + O2 + H+ + 1-(2-hydroxyphenyl)propane => H2O + NAD + 1,2-benzenediol, 3-propyl- (rxn23424; gapfilling)
NADH + O2 + H+ + 1-hydroxy-2-isopropylbenzene => H2O + NAD + 3-Isopropylcatechol (rxn23425; gapfilling)
3 O2 + 2 H+ + 4,4-Dimethyl-5alpha-cholest-7-en-3beta-ol + 3 NADH-P-OR-NOP <=> 4 H2O + 3beta-Hydroxy-4beta-methyl-5alpha-cholest-7-ene-4alpha-carboxylate + 3 NAD-P-OR-NOP (rxn23451; gapfilling)
S-Adenosyl-L-methionine + Guanine6-in-tRNA <=> S-Adenosyl-homocysteine + H+ + tRNA-Containing-N2-Methylguanine-6 (rxn23462; gapfilling)
H2O + Methylenediurea => NH3 + N-(Carboxyaminomethyl)urea (rxn23464; gapfilling)
NADP + (6S)-5,6,7,8-tetrahydrobiopterin <=> NADPH + H+ + 6-Lactoyl-5,6,7,8-tetrahydropterin (rxn23479; gapfilling)
3 S-Adenosyl-L-methionine + N-terminal-XPK <=> 3 S-Adenosyl-homocysteine + 3 H+ + NNN-trimethyl-terminal-XPK (rxn23481; gapfilling)
2 S-Adenosyl-L-methionine + N-terminal-PPK <=> 2 S-Adenosyl-homocysteine + 2 H+ + NN-dimethyl-terminal-PPK (rxn23482; gapfilling)
S-Adenosyl-L-methionine + N-terminal-PPK <=> S-Adenosyl-homocysteine + H+ + N-methyl-terminal-PPK (rxn23483; gapfilling)
2 hexadeca-4,7,10,13-tetraene-1-oyl-CoA <=> CoA + hentriaconta-3,6,9,12,19,22,25,28-octaene-16-one-15-oyl-CoA (rxn23503; gapfilling)
16-hydroxy-hentriaconta-3,6,9,12,19,22,25,28-octaene-15-oyl-CoA => CoA + CO2 + 3,6,9,12,15,19,22,25,28-hentriacontanonaene (rxn23504; gapfilling)
NADP + 16-hydroxy-hentriaconta-3,6,9,12,19,22,25,28-octaene-15-oyl-CoA <=> NADPH + H+ + hentriaconta-3,6,9,12,19,22,25,28-octaene-16-one-15-oyl-CoA (rxn23509; gapfilling)
3 H+ + Malonyl-CoA + Heptadecanoyl-ACPs <=> CoA + 2 CO2 + ACP + 1-octadecene (rxn23513; gapfilling)
UDP-2-acetamido-2,6-dideoxy-alpha-D-xylo-4-hexulose => UDP-2-acetamido-4-dehydro-2,6-dideoxyglucose (rxn23519; gapfilling)
UDP-glucose + (N-acetylgalactosaminyl)5-N,N'-diacetylbacillosaminyl-diphospho-di-trans,octa-cis-undecaprenol <=> UDP + H+ + (N-acetylgalactosaminyl)2-(glucosaminyl)N-acetylgalactosaminyl-(N-acetylgalactosaminyl)2- N,N'-diacetylbacillosaminyl-diphospho-di-trans,octa-cis-undecaprenol (rxn23527; gapfilling)